# SLC30A3
Organism: Homo sapiens

Complexes listed under this subunit:
1. ZNT2-ZNT3 proton-coupled zinc antiporter complex: SLC30A3, SLC30A2 [ComplexPortal; PMID 33485965, 25657003, 14755292, 21548772]
2. ZNT3-ZNT10 proton-coupled zinc antiporter complex: SLC30A10, SLC30A3 [ComplexPortal; PMID 25808614, 33485965, 14755292, 26728129]
3. ZNT3-ZNT4 proton-coupled zinc antiporter complex: SLC30A4, SLC30A3 [ComplexPortal; PMID 21548772, 25657003, 33485965, 14755292, 26728129]
4. ZNT3 proton-coupled zinc antiporter homodimer: SLC30A3 x2 [ComplexPortal, PDB; PMID 33485965, 14755292, 21548772, 19521526; PDB:9jj1, PDB:9jj2, PDB:8xn1]